Pathway figure: Schematic diagram of the mechanisms in Ang II-induced cholesterol accumulation by downregulation of ABCA1 in pancreatic B cells
Paper: Angiotensin II induces cholesterol accumulation and impairs insulin secretion by regulating ABCA1 in beta cells. Jingya Lyu, et al. J Lipid Res. 2018 Oct;59(10):1906-1915. PMC6168299, Fig. 8
Automatic matches of the figure's words to Homo sapiens gene names (unchecked): MAPK3, MAP2K2, ABCA1, MAP2K1, MAPK1, SLC2A2

Caption: Schematic diagram of the mechanisms in Ang II-induced cholesterol accumulation by downregulation of ABCA1 in pancreatic β cells. In healthy β cells (normal status shown in the left), transcription factor LXR is recruited into nuclear and induces ABCA1 expression to facilitate cholesterol out of the cell, which protects insulin secretion response to high glucose. Treatment with Ang II (right) downregulates ABCA1 expression by stimulation of the MEK/ERK pathway via AT1R and reduction of nuclear LXR, resulting in cholesterol accumulation in β cells. As a result, GSIS is impaired. C, cholesterol; P, phosphorylation of MEK or ERK.
